LRRK2: pathway-derived functional interactions
Reactome functional interaction network. Organism: Homo sapiens.

LRRK2 acts on [catalysis] HIF1A.
LRRK2 is acted on by [expression control] CEBPB, CTCF, EP300.
LRRK2 is functionally linked, without direction, to [same complex, shared input] EGFR, GPNMB, HBEGF, PTK6.